Pyruvaldehyde (part 2 of 2)
Rattus norvegicus, Comparative Toxicogenomics Database, MeSH D011765

- methyl ferulate inhibits the reaction [Hydrogen Peroxide promotes the reaction [Pyruvaldehyde results in increased positive regulation of cell death]], in Hepatocytes, Cells, Cultured (PMID 25446858)
- methyl ferulate inhibits the reaction [Pyruvaldehyde results in increased positive regulation of cell death], in Hepatocytes, Cells, Cultured (PMID 25446858)
- p-coumaric acid inhibits the reaction [Amitrole promotes the reaction [Pyruvaldehyde results in increased positive regulation of cell death]], in Hepatocytes, Cells, Cultured (PMID 25446858)
- p-coumaric acid inhibits the reaction [Glutathione deficiency promotes the reaction [Pyruvaldehyde results in increased positive regulation of cell death]], in Hepatocytes, Cells, Cultured (PMID 25446858)
- p-coumaric acid inhibits the reaction [Hydrogen Peroxide promotes the reaction [Pyruvaldehyde results in increased positive regulation of cell death]], in Hepatocytes, Cells, Cultured (PMID 25446858)
- p-coumaric acid inhibits the reaction [Pyruvaldehyde results in increased positive regulation of cell death], in Hepatocytes, Cells, Cultured (PMID 25446858)
- Pyruvaldehyde results in increased positive regulation of cell death, in Hepatocytes, Cells, Cultured (PMID 25446858)
- Phosphocreatine inhibits the reaction [Pyruvaldehyde results in increased positive regulation of cytosolic calcium ion concentration], in Insulin-Secreting Cells, Cell Line, Tumor (PMID 34455488)
- Pyruvaldehyde results in increased positive regulation of cytosolic calcium ion concentration, in Insulin-Secreting Cells, Cell Line, Tumor (PMID 34455488)
- Pyruvaldehyde results in increased positive regulation of glutathione peroxidase activity, in Kidney (PMID 24402234)
- Amitrole promotes the reaction [Pyruvaldehyde results in decreased positive regulation of mitochondrial membrane potential], in Hepatocytes, Cells, Cultured (PMID 25446858)
- caffeic acid inhibits the reaction [Amitrole promotes the reaction [Pyruvaldehyde results in decreased positive regulation of mitochondrial membrane potential]], in Hepatocytes, Cells, Cultured (PMID 25446858)
- caffeic acid inhibits the reaction [Glutathione deficiency promotes the reaction [Pyruvaldehyde results in decreased positive regulation of mitochondrial membrane potential]], in Hepatocytes, Cells, Cultured (PMID 25446858)
- caffeic acid inhibits the reaction [Hydrogen Peroxide promotes the reaction [Pyruvaldehyde results in decreased positive regulation of mitochondrial membrane potential]], in Hepatocytes, Cells, Cultured (PMID 25446858)
- caffeic acid inhibits the reaction [Pyruvaldehyde results in decreased positive regulation of mitochondrial membrane potential], in Hepatocytes, Cells, Cultured (PMID 25446858)
- ethyl ferulate inhibits the reaction [Amitrole promotes the reaction [Pyruvaldehyde results in decreased positive regulation of mitochondrial membrane potential]], in Hepatocytes, Cells, Cultured (PMID 25446858)
- ethyl ferulate inhibits the reaction [Glutathione deficiency promotes the reaction [Pyruvaldehyde results in decreased positive regulation of mitochondrial membrane potential]], in Hepatocytes, Cells, Cultured (PMID 25446858)
- ethyl ferulate inhibits the reaction [Hydrogen Peroxide promotes the reaction [Pyruvaldehyde results in decreased positive regulation of mitochondrial membrane potential]], in Hepatocytes, Cells, Cultured (PMID 25446858)
- ethyl ferulate inhibits the reaction [Pyruvaldehyde results in decreased positive regulation of mitochondrial membrane potential], in Hepatocytes, Cells, Cultured (PMID 25446858)
- ferulaldehyde inhibits the reaction [Amitrole promotes the reaction [Pyruvaldehyde results in decreased positive regulation of mitochondrial membrane potential]], in Hepatocytes, Cells, Cultured (PMID 25446858)
- ferulaldehyde inhibits the reaction [Glutathione deficiency promotes the reaction [Pyruvaldehyde results in decreased positive regulation of mitochondrial membrane potential]], in Hepatocytes, Cells, Cultured (PMID 25446858)
- ferulaldehyde inhibits the reaction [Hydrogen Peroxide promotes the reaction [Pyruvaldehyde results in decreased positive regulation of mitochondrial membrane potential]], in Hepatocytes, Cells, Cultured (PMID 25446858)
- ferulaldehyde inhibits the reaction [Pyruvaldehyde results in decreased positive regulation of mitochondrial membrane potential], in Hepatocytes, Cells, Cultured (PMID 25446858)
- ferulic acid inhibits the reaction [Amitrole promotes the reaction [Pyruvaldehyde results in decreased positive regulation of mitochondrial membrane potential]], in Hepatocytes, Cells, Cultured (PMID 25446858)
- ferulic acid inhibits the reaction [Glutathione deficiency promotes the reaction [Pyruvaldehyde results in decreased positive regulation of mitochondrial membrane potential]], in Hepatocytes, Cells, Cultured (PMID 25446858)
- ferulic acid inhibits the reaction [Hydrogen Peroxide promotes the reaction [Pyruvaldehyde results in decreased positive regulation of mitochondrial membrane potential]], in Hepatocytes, Cells, Cultured (PMID 25446858)
- ferulic acid inhibits the reaction [Pyruvaldehyde results in decreased positive regulation of mitochondrial membrane potential], in Hepatocytes, Cells, Cultured (PMID 25446858)
- Glutathione deficiency promotes the reaction [Pyruvaldehyde results in decreased positive regulation of mitochondrial membrane potential], in Hepatocytes, Cells, Cultured (PMID 25446858)
- Hydrogen Peroxide promotes the reaction [Pyruvaldehyde results in decreased positive regulation of mitochondrial membrane potential], in Hepatocytes, Cells, Cultured (PMID 25446858)
- methyl ferulate inhibits the reaction [Amitrole promotes the reaction [Pyruvaldehyde results in decreased positive regulation of mitochondrial membrane potential]], in Hepatocytes, Cells, Cultured (PMID 25446858)
- methyl ferulate inhibits the reaction [Glutathione deficiency promotes the reaction [Pyruvaldehyde results in decreased positive regulation of mitochondrial membrane potential]], in Hepatocytes, Cells, Cultured (PMID 25446858)
- methyl ferulate inhibits the reaction [Hydrogen Peroxide promotes the reaction [Pyruvaldehyde results in decreased positive regulation of mitochondrial membrane potential]], in Hepatocytes, Cells, Cultured (PMID 25446858)
- methyl ferulate inhibits the reaction [Pyruvaldehyde results in decreased positive regulation of mitochondrial membrane potential], in Hepatocytes, Cells, Cultured (PMID 25446858)
- p-coumaric acid inhibits the reaction [Amitrole promotes the reaction [Pyruvaldehyde results in decreased positive regulation of mitochondrial membrane potential]], in Hepatocytes, Cells, Cultured (PMID 25446858)
- p-coumaric acid inhibits the reaction [Glutathione deficiency promotes the reaction [Pyruvaldehyde results in decreased positive regulation of mitochondrial membrane potential]], in Hepatocytes, Cells, Cultured (PMID 25446858)
- p-coumaric acid inhibits the reaction [Hydrogen Peroxide promotes the reaction [Pyruvaldehyde results in decreased positive regulation of mitochondrial membrane potential]], in Hepatocytes, Cells, Cultured (PMID 25446858)
- p-coumaric acid inhibits the reaction [Pyruvaldehyde results in decreased positive regulation of mitochondrial membrane potential], in Hepatocytes, Cells, Cultured (PMID 25446858)
- Pyruvaldehyde results in decreased positive regulation of mitochondrial membrane potential, in Hepatocytes, Cells, Cultured (PMID 25446858)
- Amitrole promotes the reaction [Pyruvaldehyde results in increased positive regulation of reactive oxygen species biosynthetic process], in Hepatocytes, Cells, Cultured (PMID 25446858)
- caffeic acid inhibits the reaction [Amitrole promotes the reaction [Pyruvaldehyde results in increased positive regulation of reactive oxygen species biosynthetic process]], in Hepatocytes, Cells, Cultured (PMID 25446858)
- caffeic acid inhibits the reaction [Glutathione deficiency promotes the reaction [Pyruvaldehyde results in increased positive regulation of reactive oxygen species biosynthetic process]], in Hepatocytes, Cells, Cultured (PMID 25446858)
- caffeic acid inhibits the reaction [Hydrogen Peroxide promotes the reaction [Pyruvaldehyde results in increased positive regulation of reactive oxygen species biosynthetic process]], in Hepatocytes, Cells, Cultured (PMID 25446858)
- caffeic acid inhibits the reaction [Pyruvaldehyde results in increased positive regulation of reactive oxygen species biosynthetic process], in Hepatocytes, Cells, Cultured (PMID 25446858)
- ethyl ferulate inhibits the reaction [Amitrole promotes the reaction [Pyruvaldehyde results in increased positive regulation of reactive oxygen species biosynthetic process]], in Hepatocytes, Cells, Cultured (PMID 25446858)
- ethyl ferulate inhibits the reaction [Glutathione deficiency promotes the reaction [Pyruvaldehyde results in increased positive regulation of reactive oxygen species biosynthetic process]], in Hepatocytes, Cells, Cultured (PMID 25446858)
- ethyl ferulate inhibits the reaction [Hydrogen Peroxide promotes the reaction [Pyruvaldehyde results in increased positive regulation of reactive oxygen species biosynthetic process]], in Hepatocytes, Cells, Cultured (PMID 25446858)
- ethyl ferulate inhibits the reaction [Pyruvaldehyde results in increased positive regulation of reactive oxygen species biosynthetic process], in Hepatocytes, Cells, Cultured (PMID 25446858)
- ferulaldehyde inhibits the reaction [Amitrole promotes the reaction [Pyruvaldehyde results in increased positive regulation of reactive oxygen species biosynthetic process]], in Hepatocytes, Cells, Cultured (PMID 25446858)
- ferulaldehyde inhibits the reaction [Glutathione deficiency promotes the reaction [Pyruvaldehyde results in increased positive regulation of reactive oxygen species biosynthetic process]], in Hepatocytes, Cells, Cultured (PMID 25446858)
- ferulaldehyde inhibits the reaction [Hydrogen Peroxide promotes the reaction [Pyruvaldehyde results in increased positive regulation of reactive oxygen species biosynthetic process]], in Hepatocytes, Cells, Cultured (PMID 25446858)
- ferulaldehyde inhibits the reaction [Pyruvaldehyde results in increased positive regulation of reactive oxygen species biosynthetic process], in Hepatocytes, Cells, Cultured (PMID 25446858)
- ferulic acid inhibits the reaction [Amitrole promotes the reaction [Pyruvaldehyde results in increased positive regulation of reactive oxygen species biosynthetic process]], in Hepatocytes, Cells, Cultured (PMID 25446858)
- ferulic acid inhibits the reaction [Glutathione deficiency promotes the reaction [Pyruvaldehyde results in increased positive regulation of reactive oxygen species biosynthetic process]], in Hepatocytes, Cells, Cultured (PMID 25446858)
- ferulic acid inhibits the reaction [Hydrogen Peroxide promotes the reaction [Pyruvaldehyde results in increased positive regulation of reactive oxygen species biosynthetic process]], in Hepatocytes, Cells, Cultured (PMID 25446858)
- ferulic acid inhibits the reaction [Pyruvaldehyde results in increased positive regulation of reactive oxygen species biosynthetic process], in Hepatocytes, Cells, Cultured (PMID 25446858)
- Glutathione deficiency promotes the reaction [Pyruvaldehyde results in increased positive regulation of reactive oxygen species biosynthetic process], in Hepatocytes, Cells, Cultured (PMID 25446858)
- Hydrogen Peroxide promotes the reaction [Pyruvaldehyde results in increased positive regulation of reactive oxygen species biosynthetic process], in Hepatocytes, Cells, Cultured (PMID 25446858)
- methyl ferulate inhibits the reaction [Amitrole promotes the reaction [Pyruvaldehyde results in increased positive regulation of reactive oxygen species biosynthetic process]], in Hepatocytes, Cells, Cultured (PMID 25446858)
- methyl ferulate inhibits the reaction [Glutathione deficiency promotes the reaction [Pyruvaldehyde results in increased positive regulation of reactive oxygen species biosynthetic process]], in Hepatocytes, Cells, Cultured (PMID 25446858)
- methyl ferulate inhibits the reaction [Hydrogen Peroxide promotes the reaction [Pyruvaldehyde results in increased positive regulation of reactive oxygen species biosynthetic process]], in Hepatocytes, Cells, Cultured (PMID 25446858)
- methyl ferulate inhibits the reaction [Pyruvaldehyde results in increased positive regulation of reactive oxygen species biosynthetic process], in Hepatocytes, Cells, Cultured (PMID 25446858)
- p-coumaric acid inhibits the reaction [Amitrole promotes the reaction [Pyruvaldehyde results in increased positive regulation of reactive oxygen species biosynthetic process]], in Hepatocytes, Cells, Cultured (PMID 25446858)
- p-coumaric acid inhibits the reaction [Glutathione deficiency promotes the reaction [Pyruvaldehyde results in increased positive regulation of reactive oxygen species biosynthetic process]], in Hepatocytes, Cells, Cultured (PMID 25446858)
- p-coumaric acid inhibits the reaction [Hydrogen Peroxide promotes the reaction [Pyruvaldehyde results in increased positive regulation of reactive oxygen species biosynthetic process]], in Hepatocytes, Cells, Cultured (PMID 25446858)
- p-coumaric acid inhibits the reaction [Pyruvaldehyde results in increased positive regulation of reactive oxygen species biosynthetic process], in Hepatocytes, Cells, Cultured (PMID 25446858)
- Phosphocreatine inhibits the reaction [Pyruvaldehyde results in increased positive regulation of reactive oxygen species biosynthetic process], in Insulin-Secreting Cells, Cell Line, Tumor (PMID 34455488)
- Pyruvaldehyde results in increased positive regulation of reactive oxygen species biosynthetic process, in Hepatocytes, Cells, Cultured (PMID 25446858)
- Pyruvaldehyde results in increased positive regulation of reactive oxygen species biosynthetic process, in Insulin-Secreting Cells, Cell Line, Tumor (PMID 34455488)
- geraniol inhibits the reaction [Pyruvaldehyde inhibits the reaction [Acetylcholine inhibits the reaction [Phenylephrine results in increased positive regulation of vasoconstriction]]], in Aorta (PMID 27131411)
- geraniol inhibits the reaction [Pyruvaldehyde promotes the reaction [Phenylephrine results in increased positive regulation of vasoconstriction]], in Aorta (PMID 27131411)
- Pyruvaldehyde inhibits the reaction [Acetylcholine inhibits the reaction [Phenylephrine results in increased positive regulation of vasoconstriction]], in Aorta (PMID 27131411)
- Pyruvaldehyde promotes the reaction [Phenylephrine results in increased positive regulation of vasoconstriction], in Aorta (PMID 27131411)
- Amitrole promotes the reaction [Pyruvaldehyde results in increased protein oxidation], in Hepatocytes, Cells, Cultured (PMID 25446858)
- ferulic acid inhibits the reaction [Glutathione deficiency promotes the reaction [Pyruvaldehyde results in increased protein oxidation]], in Hepatocytes, Cells, Cultured (PMID 25446858)
- Glutathione deficiency promotes the reaction [Pyruvaldehyde results in increased protein oxidation], in Hepatocytes, Cells, Cultured (PMID 25446858)
- Pyruvaldehyde results in increased protein oxidation, in Hepatocytes, Cells, Cultured (PMID 25446858)
- magnolol inhibits the reaction [Pyruvaldehyde results in increased reactive oxygen species biosynthetic process], in Pancreas, Islets of Langerhans, Cell Line, Tumor (PMID 28919305)
- pimagedine inhibits the reaction [Pyruvaldehyde results in increased reactive oxygen species biosynthetic process], in Pancreas, Islets of Langerhans, Cell Line, Tumor (PMID 28919305)
- Pyruvaldehyde results in increased reactive oxygen species biosynthetic process, in Pancreas, Islets of Langerhans, Cell Line, Tumor (PMID 28919305)
- pimagedine inhibits the reaction [Pyruvaldehyde affects regulation of heart contraction], in Heart (PMID 38555048)
- Pyruvaldehyde affects regulation of heart contraction, in Heart (PMID 38555048)
- Ruthenium Red inhibits the reaction [Pyruvaldehyde affects regulation of heart contraction], in Heart (PMID 38555048)
- Verapamil inhibits the reaction [Pyruvaldehyde affects regulation of heart contraction], in Heart (PMID 38555048)
- Pyruvaldehyde affects regulation of mitochondrial membrane potential, in Liver, Mitochondria (PMID 34634269)
- Pyruvaldehyde results in decreased succinate dehydrogenase (ubiquinone) activity, in Liver, Mitochondria (PMID 34634269)
